Reaction: guanosine(2251) in 23S rRNA + S-adenosyl-L-methionine = 2'-O-methylguanosine(2251) in 23S rRNA + S-adenosyl-L-homocysteine
Not balanced or not checked.

The same reaction in each source database:
- Rhea: guanosine(2251) in 23S rRNA + S-adenosyl-L-methionine = 2'-O-methylguanosine(2251) in 23S rRNA + S-adenosyl-L-homocysteine + H(+)

Names: 23S rRNA (guanosine(2251)-2'-O)-methyltransferase
EC numbers: 2.1.1.185 (23S rRNA (guanosine(2251)-2'-O)-methyltransferase)
Source identifiers: Rhea 24140
MetaNetX MNXR166326
